CDT1 (Homo sapiens): relations recorded in Comparative Toxicogenomics Database
This database curates links between chemicals and genes. Its gene-to-gene pairs are inferred by rule, often only because both genes are linked to the same chemical, so the cited papers may not show a direct effect.

CDT1 has its expression controlled by NOG [PMID 27188386].
CDT1 is affected by (-)-demecolcine [PMID 23649840]; 17beta-estradiol [PMID 16474171, 18310284, 19167446]; 2-methylcholine [PMID 21179406]; 2-palmitoylglycerol [PMID 37199045]; Enterolactone [PMID 19167446]; FR900359 [PMID 37730182]; Lasiocarpine [PMID 32234424]; Resveratrol [PMID 19167446]; Zinc deficiency [PMID 22171008]; afimoxifene [PMID 21233418]; aflatoxin B1 [PMID 22100608, 25378103]; all-trans-retinoic acid [PMID 16249480, 21934132, 33167477]; antimycin A [PMID 33512557]; aristolochic acid A [PMID 33212167]; atrazine [PMID 22378314]; azoxystrobin [PMID 33512557]; benzo[a]pyrene [PMID 20064835, 20713471, 22228805, 27901495, 32234424]; benzo[a]pyrene diol epoxide I [PMID 20382639]; bisphenol A [PMID 16474171, 25181051, 29275510, 30903817, 32145629]; bortezomib [PMID 17659339]; caffeine [PMID 35688186]; calcitriol [PMID 21592394]; cannabidiol [PMID 33244087, 36519830]; carbamazepine [PMID 24752500, 25979313]; chromium(6+) [PMID 21670593].
CDT1 is affected by cisplatin [PMID 27392435, 27594783]; copper(II) sulfate [PMID 19549813]; coumestrol [PMID 19167446]; cyclosporin A [PMID 20106945, 21632981, 25562108]; deguelin [PMID 33512557]; diclofenac [PMID 24752500]; dorsomorphin [PMID 27188386]; estrogen [PMID 21233418]; ethyl methanesulfonate [PMID 23649840]; genistein [PMID 16474171]; geraniol [PMID 27683099]; menadione [PMID 20044591]; methyl methanesulfonate [PMID 23649840]; methylarsonous acid [PMID 24625837]; nickel atom [PMID 25583101]; nickel sulfate [PMID 22714537]; nocodazole [PMID 21670593]; palbociclib [PMID 22869556]; paracetamol [PMID 22230336, 33387578]; phenethyl isothiocyanate [PMID 26678675]; phenobarbital [PMID 19159669]; phenylmercury acetate [PMID 26272509, 27188386]; phytoestrogen [PMID 18310284]; polychlorobiphenyl [PMID 16474171]; potassium chromate [PMID 22714537].
CDT1 is affected by propanal [PMID 26079696]; quercetin [PMID 21632981]; rotenone [PMID 33512557]; simvastatin [PMID 17428261]; sodium arsenite [PMID 28595984, 29301061, 34032870]; sunitinib [PMID 31533062]; tebufenpyrad [PMID 33512557]; testosterone [PMID 21592394]; thimerosal [PMID 27188386]; triclosan [PMID 30510588]; troglitazone [PMID 19140230]; valproic acid [PMID 28001369, 29154799]; zoledronic acid [PMID 24714768].